Organism: Bacillus cereus (strain 03BB102)

Sub-pathway: 5-amino-1-(5-phospho-D-ribosyl)imidazole from N(2)-formyl-N(1)-(5-phospho-D-ribosyl)glycinamide
Step 1 of 2: Phosphoribosylformylglycinamidine synthase subunit PurL, gene purL (BCA_0368), UniProt C1EV63, EC 6.3.5.3
  N(2)-formyl-N(1)-(5-phospho-beta-D-ribosyl)glycinamide + L-glutamine + ATP + H2O = 2-formamido-N(1)-(5-O-phospho-beta-D-ribosyl)acetamidine + L-glutamate + ADP + phosphate + H(+) [RHEA:17129]
  Location: Cytoplasm
  Function: Part of the phosphoribosylformylglycinamidine synthase complex involved in the purines biosynthetic pathway. Catalyzes the ATP-dependent conversion of formylglycinamide ribonucleotide (FGAR) and glutamine to yield formylglycinamidine ribonucleotide (FGAM) and glutamate. The FGAM synthase complex is composed of three subunits. PurQ produces an ammonia molecule by converting glutamine to glutamate. PurL transfers the ammonia molecule to FGAR to form FGAM in an ATP-dependent manner. PurS interacts with PurQ and PurL and is thought to assist in the transfer of the ammonia molecule from PurQ to PurL.
  Evidence for the pathway: by sequence model
Step 1 of 2: Phosphoribosylformylglycinamidine synthase subunit PurQ, gene purQ (BCA_0367), UniProt C1EV62, EC 6.3.5.3, 3.5.1.2
  N(2)-formyl-N(1)-(5-phospho-beta-D-ribosyl)glycinamide + L-glutamine + ATP + H2O = 2-formamido-N(1)-(5-O-phospho-beta-D-ribosyl)acetamidine + L-glutamate + ADP + phosphate + H(+) [RHEA:17129]
  L-glutamine + H2O = L-glutamate + NH4(+) [RHEA:15889]
  Location: Cytoplasm
  Function: Part of the phosphoribosylformylglycinamidine synthase complex involved in the purines biosynthetic pathway. Catalyzes the ATP-dependent conversion of formylglycinamide ribonucleotide (FGAR) and glutamine to yield formylglycinamidine ribonucleotide (FGAM) and glutamate. The FGAM synthase complex is composed of three subunits. PurQ produces an ammonia molecule by converting glutamine to glutamate. PurL transfers the ammonia molecule to FGAR to form FGAM in an ATP-dependent manner. PurS interacts with PurQ and PurL and is thought to assist in the transfer of the ammonia molecule from PurQ to PurL.
  Evidence for the pathway: by sequence model
Step 2 of 2: Phosphoribosylformylglycinamidine cyclo-ligase, gene purM (BCA_0370), UniProt C1EV65, EC 6.3.3.1
  2-formamido-N(1)-(5-O-phospho-beta-D-ribosyl)acetamidine + ATP = 5-amino-1-(5-phospho-beta-D-ribosyl)imidazole + ADP + phosphate + H(+) [RHEA:23032]
  Location: Cytoplasm
  Evidence for the pathway: by sequence model

Sub-pathway: 5-amino-1-(5-phospho-D-ribosyl)imidazole-4-carboxamide from 5-amino-1-(5-phospho-D-ribosyl)imidazole-4-carboxylate
Step 1 of 2: Phosphoribosylaminoimidazole-succinocarboxamide synthase, gene purC (BCA_0365), UniProt C1EV60, EC 6.3.2.6
  5-amino-1-(5-phospho-D-ribosyl)imidazole-4-carboxylate + L-aspartate + ATP = (2S)-2-[5-amino-1-(5-phospho-beta-D-ribosyl)imidazole-4-carboxamido]succinate + ADP + phosphate + 2 H(+) [RHEA:22628]
  Evidence for the pathway: by sequence model

Sub-pathway: 5-formamido-1-(5-phospho-D-ribosyl)imidazole-4-carboxamide from 5-amino-1-(5-phospho-D-ribosyl)imidazole-4-carboxamide (10-formyl THF route)
Step 1 of 1: Bifunctional purine biosynthesis protein PurH, gene purH (BCA_0372), UniProt C1EV67, EC 2.1.2.3, 3.5.4.10
  (6R)-10-formyltetrahydrofolate + 5-amino-1-(5-phospho-beta-D-ribosyl)imidazole-4-carboxamide = 5-formamido-1-(5-phospho-D-ribosyl)imidazole-4-carboxamide + (6S)-5,6,7,8-tetrahydrofolate [RHEA:22192]
  IMP + H2O = 5-formamido-1-(5-phospho-D-ribosyl)imidazole-4-carboxamide [RHEA:18445]
  Evidence for the pathway: by sequence model

Sub-pathway: IMP from 5-formamido-1-(5-phospho-D-ribosyl)imidazole-4-carboxamide
Step 1 of 1: Bifunctional purine biosynthesis protein PurH, gene purH (BCA_0372), UniProt C1EV67, EC 2.1.2.3, 3.5.4.10
  (6R)-10-formyltetrahydrofolate + 5-amino-1-(5-phospho-beta-D-ribosyl)imidazole-4-carboxamide = 5-formamido-1-(5-phospho-D-ribosyl)imidazole-4-carboxamide + (6S)-5,6,7,8-tetrahydrofolate [RHEA:22192]
  IMP + H2O = 5-formamido-1-(5-phospho-D-ribosyl)imidazole-4-carboxamide [RHEA:18445]
  Evidence for the pathway: by sequence model

Pathway: IMP biosynthesis via de novo pathway (purine metabolism) in Bacillus cereus (strain 03BB102).
